Text mining of the figure suggests these Homo sapiens genes: TNF, NLRP3, IL6

Caption: Anti-inflammatory mechanism of MBPs. Pathway 1 is Cordyceps militaris peptide regulating the PI3K-Akt and TNF signalling pathways to release Leukotriens and 5-hydroxy tryptamine. Pathway 2 is Flammulina velutipes peptide and Tricholoma matsutake peptide acting on lymphocytes, which in turn regulate NF-κB, P-85, P-AKT, P-IKKe, NLRP 3 and caspase-1. Pathway 3 is Hericium erinaceus peptide acting on macrophages to release NO, IL-1β, IL-6 and TNF-α
Paper: Bioactive Peptides from Edible Mushrooms—The Preparation, Mechanisms, Structure—Activity Relationships and Prospects. Haiyan Li, et al. Foods. 2023 Aug;12(15). PMC10417677, F3
Pathway figure: Anti-inflammatory mechanism of MBPs
